MNXR198323: reaction in the MetaNetX namespace

Reaction: 1,6-didemethyltoxoflavin = 4--1-D-Ribitylamino-5-aminouracil + glycine
Not balanced or not checked.
Compounds:
- 1,6-didemethyltoxoflavin (MNXM1100412; chebi:141050), C5H3N5O2, charge 0, SMILES O=C1NC(=O)C2=NC=NN=C2N1
- 4--1-D-Ribitylamino-5-aminouracil (MNXM1371814; seedM:cpd02882), C9H16N4O6, charge 0, SMILES NC1C(=O)NC(=O)N=C1NC[C@H](O)[C@H](O)[C@H](O)CO
- glycine (MNXM29; chebi:57305), C2H5NO2, charge 0, SMILES [NH3+]CC(=O)[O-]

The same reaction in each source database:
- ModelSEED rxn42634: Glycine + 4--1-D-Ribitylamino-5-aminouracil = 1,6-didemethyltoxoflavin
